Pathway figure: Metformin enhances CD8+/CD4+ ratio to favor an immunoreactive microenvironment
Paper: Possible Role of Metformin as an Immune Modulator in the Tumor Microenvironment of Ovarian Cancer. Faye K. Tsogas, et al. Int J Mol Sci. 2021 Jan;22(2):867. PMC7830067, F1
Possible Homo sapiens genes, matched automatically to the figure's text: MTOR, FOXP3, IFNG, TNF, CD4

Caption: Metformin enhances CD8+/CD4+ ratio to favor an immunoreactive microenvironment. The canonical pathway of metformin intracellular activity that results in 5′-AMP-activated protein kinase (AMPK)-dependent inhibition of the mammalian target of rapamycin (mTOR) is shown. Presumably, this enhancement in AMPK and the consequent mTOR inhibition is attributed to the metabolic effects of metformin in promoting glycolysis through inhibited mitochondrial respiration; however, this was not experimentally shown in these studies and is represented by dotted lines. The ability of metformin to increase the CD8+/CD4+ ratio [,] was associated with increases in functional CD8+ tumor-infiltrating lymphocytes (TILs) and concomitant increases in interleukin 2 (IL-2), tumor necrosis factor alpha (TNFα), and interferon gamma (IFNγ) []. Decreases in Foxp3-driven CD4+ T cell phenotypes and the subsequent reduction in interleukin 10 (IL-10) and cytotoxic T lymphocyte antigen-4 (CTLA-4) expression were also separately observed []. Cited experiments are denoted by their respective reference numbers [,]. CTC: cytotoxic CD8+ TILs, OXPHOS: oxidative phosphorylation, Treg: regulatory T cells. Blue arrows indicate upregulation/activation, red arrows indicate downregulation/inactivation and red T symbols indicate direct inhibition. Solid lines represent data presented in the cited manuscript; dotted lines indicate informed interactions from well-established data.
